RHEA:33895: decaprenylphospho-beta-D-erythro-pentofuranosid-2-ulose 2-reductase

Enzyme classification: EC 1.1.1.333, decaprenylphospho-beta-D-erythro-pentofuranosid-2-ulose 2-reductase
Equation: trans,octa-cis-decaprenylphospho-beta-D-arabinofuranose + NAD(+) = trans,octa-cis-decaprenylphospho-beta-D-erythro-pentofuranosid-2-ulose + NADH + H(+)
Left side:
- trans,octa-cis-decaprenylphospho-beta-D-arabinofuranose [trans,octacis-decaprenylphospho-β-D-arabinofuranose(1−)]: CHEBI:65066; formula C55H90O8P, charge -1; SMILES CC(C)=CCC/C(C)=C/CC/C(C)=C\CC/C(C)=C\CC/C(C)=C\CC/C(C)=C\CC/C(C)=C\CC/C(C)=C\CC/C(C)=C\CC/C(C)=C\COP(=O)([O-])O[C@@H]1O[C@H](CO)[C@@H](O)[C@@H]1O
- NAD(+) [NAD(1−)]: CHEBI:57540; formula C21H26N7O14P2, charge -1; SMILES NC(=O)c1ccc[n+]([C@@H]2O[C@H](COP(=O)([O-])OP(=O)([O-])OC[C@H]3O[C@@H](n4cnc5c(N)ncnc54)[C@H](O)[C@@H]3O)[C@@H](O)[C@H]2O)c1
Right side:
- trans,octa-cis-decaprenylphospho-beta-D-erythro-pentofuranosid-2-ulose [trans,octacis-decaprenylphospho-β-D-erythro-pentofuranosid-2-ulose(1−)]: CHEBI:65067; formula C55H88O8P, charge -1; SMILES CC(C)=CCC/C(C)=C/CC/C(C)=C\CC/C(C)=C\CC/C(C)=C\CC/C(C)=C\CC/C(C)=C\CC/C(C)=C\CC/C(C)=C\CC/C(C)=C\COP(=O)([O-])O[C@@H]1O[C@H](CO)[C@@H](O)C1=O
- NADH [NADH(2−)]: CHEBI:57945; formula C21H27N7O14P2, charge -2; SMILES NC(=O)C1=CN([C@@H]2O[C@H](COP(=O)([O-])OP(=O)([O-])OC[C@H]3O[C@@H](n4cnc5c(N)ncnc54)[C@H](O)[C@@H]3O)[C@@H](O)[C@H]2O)C=CC1
- H(+) [hydron]: CHEBI:15378; formula H, charge 1; SMILES [H+]
Reaction SMILES (left to right): CC(C)=CCC/C(C)=C/CC/C(C)=C\CC/C(C)=C\CC/C(C)=C\CC/C(C)=C\CC/C(C)=C\CC/C(C)=C\CC/C(C)=C\CC/C(C)=C\COP(=O)([O-])O[C@@H]1O[C@H](CO)[C@@H](O)[C@@H]1O.NC(=O)C1=CC=C[N+]([C@@H]2O[C@H](COP(=O)([O-])OP(=O)([O-])OC[C@H]3O[C@@H](N4C=NC5=C4N=CN=C5N)[C@H](O)[C@@H]3O)[C@@H](O)[C@H]2O)=C1>>CC(C)=CCC/C(C)=C/CC/C(C)=C\CC/C(C)=C\CC/C(C)=C\CC/C(C)=C\CC/C(C)=C\CC/C(C)=C\CC/C(C)=C\CC/C(C)=C\COP(=O)([O-])O[C@@H]1O[C@H](CO)[C@@H](O)C1=O.NC(=O)C1=CN([C@@H]2O[C@H](COP(=O)([O-])OP(=O)([O-])OC[C@H]3O[C@@H](N4C=NC5=C4N=CN=C5N)[C@H](O)[C@@H]3O)[C@@H](O)[C@H]2O)C=CC1.[H+]
Status: approved, chemically balanced.
Cross-references: MetaCyc RXN-11081; KEGG R10113

Enzymes curated in Swiss-Prot (4 proteins, 4 organisms):
- Mycolicibacterium smegmatis (strain ATCC 700084 / mc(2)155) (Mycobacterium smegmatis): dprE2, Decaprenylphosphoryl-2-keto-beta-D-erythro-pentose reductase (A0R610; experimental; PMID:22188377)
- Mycobacterium bovis (strain ATCC BAA-935 / AF2122/97): dprE2, Decaprenylphosphoryl-2-keto-beta-D-erythro-pentose reductase (P66784; by similarity)
- Mycobacterium tuberculosis (strain ATCC 25618 / H37Rv): dprE2, Decaprenylphosphoryl-2-keto-beta-D-erythro-pentose reductase (P9WGS9; curator inference; PMID:22733761)
- Mycobacterium tuberculosis (strain CDC 1551 / Oshkosh): dprE2, Decaprenylphosphoryl-2-keto-beta-D-erythro-pentose reductase (P9WGS8; by similarity)

Literature: PMID:16291675, PMID:22188377
